Zake2021 - PBPK model of metformin in humans, single PO dose (BioModels BIOMD0000001028)

Organism: Homo sapiens
Publication: PMID 33826656, doi:10.1371/journal.pone.0249594
Annotated as: NCIT:C38288

This model is supplementary material of publication "Physiologically based metformin pharmacokinetics model of mice and scale-up to humans for the estimation of concentrations in various tissues" by Darta Maija Zake, Linda Zaharenko, JanisKurlovics, Vitalijs Komasilovs, Egils Stalidzans and Janis Klovins.
This is a whole-body model representing the pharmacokinetics of metformin in the human body. The model is in the form of Ordinary differential equations and describes metformin concentration in 21 compartments.
The model consists of 21 compartments (“compartments” in COPASI model) describing various tissues or tissue sub-compartments and body fluids of metformin action (venous and arterial plasma, red blood cells, intestine, kidney, heart, fat, muscle, brain, lungs, stomach, liver, portal vein, remainder, urine and feces). Body weight and the weight of all compartments is expressed as a volume in mL and for the calculations it is assumed that 1mL = 1g. The volumes of most compartments are calculated as a fraction of the body weight/volume, and the fractions are determined from literature data, the volumes of the stomach lumen and intestine lumen are fixed and do not change depending on the body weight. Similarly, the volume of external urine and feces is set to 1L, but those are “volumeless” compartments as they are only necessary for the calculation of metformin amount, not concentration.
The model consists of 21 species (“species” in COPASI model) that correspond to the metformin concentrations in the 21 compartments. The initial concentrations for all the species are 0 nmol/mL as metformin is not produced in the body and can only be detected after dose administration.
The model consists of 35 reactions – they describe the transport processes of metformin in the body. The reactions include local parameters that are involved only in that particular reaction and global parameters – parameters that are used in multiple reactions or are calculated depending on another parameter e.g. scale-up coefficients.
The model consists of 62 global quantities – parameters involved in multiple reactions or necessary for another parameter calculation:
1.Parameters describing peroral metformin dose (Metformin Dose in Lumen in mg).
2.Parameter describing human physiology – body weight (in mL), cardiac output, blood flow to different compartments described as Q”compartment_name” (for example Qliver describes blood flow to the liver compartment). Qgfr refers to the glomerular filtration rate.
3.Parameters involved in the scale-up of the model •Tissue:plasma partition coefficients (Ktp) that were estimated in the mice model. •Kidney coefficient that is used for the scale-up of metformin elimination and is involved in the calculation of the rate parameters in the reactions “13.4. KidneyPlasma -> KidneyTissue” and “13.5. KidneyTissue -> KidneyTubular”. This parameter was determined using parameter estimation. •Intestine coefficient that is involved in the calculation of the intestinal reaction rates of the reactions (03.2. IntestineLumen -> Enterocytes (PMAT OCT3), 03.3. Enterocytes -> IntestineVascular (OCT1), 03.4. IntestineLumen -> IntestineVascular (Saturable), 03.6. IntestineLumen -> Enterocytes (Diffusion) , 03.7. IntestineLumen -> IntestineVascular (Diffusion)). The parmaeters for these reactions are taken from Proctor publication and the intectine coefficient is used for the scale-up from the cell-culture to the human intestine.
4.Parameters involved in the calculation of metformin amount in mg, these parameters are named mg”Compartment_name” (for example mgLiver describes the metformin amount in mg in the liver tissues).
The time points of dose release are defined as “events” in COPASI and can be changed as necessary. The current model has 14 events and is set for a multiple-dose regimen for 7-day long twice-daily metformin administration.
Time course simulations can be accessed through the section “Time Course” in this section the time duration and intervals can be changed. When time-course simulations are run three plots are created – Metformin amount in the 21 compartments, metformin concentrations in the compartments and reaction fluxes of all the reactions (see “Output Specifications” -> “Plots” to activate or deactivate plots). The time-course also includes multiple "Sliders" that allow to easily change 3 parameters - "Body Weight", "Cardiac Output", "Metformin Dose in Lumen in mg".

Compartments: IntestineLumen (size 500) BTO:0000648; Liver (size 1799) ; KidneyPlasma (size 102.2) NCIT:C13356; Remainder (size 16310) NCIT:C37895; PlasmaVenous (size 2247) ; Urine (size 1000) ; Feces (size 1000) ; Heart (size 350) ; Muscle (size 28000) ; Brain (size 1400) ; Adipose (size 15050) ; PlasmaArterial (size 749) ; Lung (size 532) ; PortalVein (size 196) ; Stomach (size 147) ; Enterocytes (size 84) BTO:0000398; KidneyTissue (size 102.2) NCIT:C12801; IntestineVascular (size 630) NCIT:C13311, BTO:0000648; StomachLumen (size 350) ; RBC (size 2198) BTO:0000424; KidneyTubular (size 102.2) 

Species
- mLiver: in Liver; initial 0
- mKidneyPlasma: in KidneyPlasma; initial 0; NCIT:C13356
- mRemainder: in Remainder; initial 0; NCIT:C37895
- mPlasmaVenous: in PlasmaVenous; initial 0
- mHeart: in Heart; initial 0
- mMuscle: in Muscle; initial 0
- mAdipose: in Adipose; initial 0
- mBrain: in Brain; initial 0
- mFeces: in Feces; initial 0
- mUrineExternal: in Urine; initial 0
- mIntestineLumen: in IntestineLumen; initial 0; BTO:0000648
- mPlasmaArterial: in PlasmaArterial; initial 0
- mLung: in Lung; initial 0
- mPortalVein: in PortalVein; initial 0
- mStomach: in Stomach; initial 0
- mEnterocytes: in Enterocytes; initial 0; BTO:0000398
- mKidneyTissue: in KidneyTissue; initial 0; NCIT:C12801
- mIntestineVascular: in IntestineVascular; initial 0; NCIT:C13311; BTO:0000648
- mStomachLumen: in StomachLumen; initial 0
- mRBC: in RBC; initial 0; BTO:0000424
- mKidneyTubular: in KidneyTubular; initial 0

Reactions
1. 03.5. IntestineVascular -> PortalVein: mIntestineVascular => mPortalVein
   rate = Flow_from_organ(QIntestineVascular, mIntestineVascular / IntestineVascular, Ktp_IntestineVascular)
   GO:0015893
2. 06.3. Liver -> PlasmaVenous: mLiver => mPlasmaVenous
   rate = Flow_from_organ(QLiverOut, mLiver / Liver, Ktp_Liver)
   GO:0015893
3. 13.2. KidneyPlasma -> PlasmaVenous: mKidneyPlasma => mPlasmaVenous
   rate = Flow_from_organ(QKidney, mKidneyPlasma / KidneyPlasma, Ktp_Kidney)
   GO:0015893
4. 09.2. Muscle -> PlasmaVenous: mMuscle => mPlasmaVenous
   rate = Flow_from_organ(QMuscle, mMuscle / Muscle, Ktp_Muscle)
   GO:0015893
5. 12.2. Remainder -> PlasmaVenous: mRemainder => mPlasmaVenous
   rate = Flow_from_organ(QRemainder, mRemainder / Remainder, Ktp_Remainder)
   GO:0015893
6. 02. IntestineLumen -> Feces: mIntestineLumen => mFeces
   rate = k1 * mIntestineLumen / IntestineLumen
   with k1 = 650
   GO:0015893
7. 13.1. PlasmaArterial -> KidneyPlasma: mPlasmaArterial => mKidneyPlasma
   rate = Flow(QKidney, mPlasmaArterial / PlasmaArterial)
   GO:0015893
8. 09.1. PlasmaArterial -> Muscle: mPlasmaArterial => mMuscle
   rate = Flow(QMuscle, mPlasmaArterial / PlasmaArterial)
   GO:0015893
9. 12.1. PlasmaArterial -> Remainder: mPlasmaArterial => mRemainder
   rate = Flow(QRemainder, mPlasmaArterial / PlasmaArterial)
   GO:0015893
10. 13.3. PlasmaArterial -> KidneyTubular: mKidneyPlasma => mKidneyTubular
   rate = Glomerular(mArterialPlasma__kidney, Qgfr)
   GO:0015893
11. 06.2. PortalVein -> Liver: mPortalVein => mLiver
   rate = Flow(QPortalVeinOut, mPortalVein / PortalVein)
   GO:0015893
12. 05.1. PlasmaArterial -> Stomach: mPlasmaArterial => mStomach
   rate = Flow(QStomach, mPlasmaArterial / PlasmaArterial)
   GO:0015893
13. 05.2. Stomach -> PortalVein: mStomach => mPortalVein
   rate = Flow_from_organ(QStomach, mStomach / Stomach, Ktp_Stomach)
   GO:0015893
14. 04. PlasmaArterial -> PortalVein: mPlasmaArterial => mPortalVein
   rate = Flow(QPortalVein, mPlasmaArterial / PlasmaArterial)
   GO:0015893
15. 03.1. PlasmaArterial -> IntestineVascular: mPlasmaArterial => mIntestineVascular
   rate = Flow(QIntestineVascular, mPlasmaArterial / PlasmaArterial)
   GO:0015893
16. 06.1. PlasmaArterial -> Liver: mPlasmaArterial => mLiver
   rate = Flow(QLiverArtery, mPlasmaArterial / PlasmaArterial)
   GO:0015893
17. 03.2. IntestineLumen -> Enterocytes (PMAT OCT3): mIntestineLumen => mEnterocytes
   rate = Henri_Michaelis_Menten__irreversible(mIntestineLumen / IntestineLumen, Km, _03_2__IntestineLumen____Enterocytes__PMAT_OCT3__Vf)
   with Km = 900
   GO:0015893
18. 03.4. IntestineLumen -> IntestineVascular (Saturable): mIntestineLumen => mIntestineVascular
   rate = Henri_Michaelis_Menten__irreversible(mIntestineLumen / IntestineLumen, Km, _03_4__IntestineLumen____IntestineVascular__Saturable)
   with Km = 60
   GO:0015893
19. 03.3. Enterocytes -> IntestineVascular (OCT1): mEnterocytes => mIntestineVascular
   rate = Henri_Michaelis_Menten__irreversible(mEnterocytes / Enterocytes, Km, _03_3__Enterocytes____IntestineVascular__OCT1__Vmax)
   with Km = 12300
   GO:0015893
20. 13.4. KidneyPlasma -> KidneyTissue: mKidneyPlasma => mKidneyTissue
   rate = Henri_Michaelis_Menten__irreversible(mKidneyPlasma / KidneyPlasma, Km, _13_4__KidneyPlasma____KidneyTissue)
   with Km = 1380
   GO:0015893
21. 13.5. KidneyTissue -> KidneyTubular: mKidneyTissue => mKidneyTubular
   rate = Henri_Michaelis_Menten__irreversible(mKidneyTissue / KidneyTissue, Km, _13_5__KidneyTissue____KidneyTubular)
   with Km = 230
   GO:0015893
22. 01. StomachLumen  -> IntestineLumen: mStomachLumen => mIntestineLumen
   rate = k1 * mStomachLumen / StomachLumen
   with k1 = 350
   GO:0015893
23. 07.2. Lung -> PlasmaArterial: mLung => mPlasmaArterial
   rate = Flow_from_organ(Cardiac_Output, mLung / Lung, Ktp_Lung)
   GO:0015893
24. 07.1. PlasmaVenous -> Lung: mPlasmaVenous => mLung
   rate = Flow(Cardiac_Output, mPlasmaVenous / PlasmaVenous)
   GO:0015893
25. 08.2. Brain -> PlasmaVenous: mBrain => mPlasmaVenous
   rate = Flow_from_organ(QBrain, mBrain / Brain, Ktp_Brain)
   GO:0015893
26. 08.1. PlasmaArterial -> Brain: mPlasmaArterial => mBrain
   rate = Flow(QBrain, mPlasmaArterial / PlasmaArterial)
   GO:0015893
27. 11.2. Heart -> PlasmaVenous: mHeart => mPlasmaVenous
   rate = Flow_from_organ(QHeart, mHeart / Heart, Ktp_Heart)
   GO:0015893
28. 11.1. PlasmaArterial -> Heart: mPlasmaArterial => mHeart
   rate = Flow(QHeart, mPlasmaArterial / PlasmaArterial)
   GO:0015893
29. 10.2. Adipose -> PlasmaVenous: mAdipose => mPlasmaVenous
   rate = Flow_from_organ(QAdipose, mAdipose / Adipose, Ktp_Adipose)
   GO:0015893
30. 10.1. PlasmaArterial -> Adipose: mPlasmaArterial => mAdipose
   rate = Flow(QAdipose, mPlasmaArterial / PlasmaArterial)
   GO:0015893
31. 14.1. PlasmaVenous -> RBC: mPlasmaVenous => mRBC
   rate = k1 * mPlasmaVenous / PlasmaVenous
   with k1 = 84
   GO:0015893
32. 14.2. RBC -> PlasmaVenous: mRBC => mPlasmaVenous
   rate = k1 * mRBC / RBC
   with k1 = 96
   GO:0015893
33. 13.6. KidneyTubular -> UrineExternal: mKidneyTubular => mUrineExternal
   rate = k1 * mKidneyTubular / KidneyTubular
   with k1 = 70
   GO:0015893
34. 03.6. IntestineLumen -> Enterocytes (Diffusion): mIntestineLumen <=> mEnterocytes
   rate = _03_6__IntestineLumen____Enterocytes__Diffusion__Coefficient * mIntestineLumen / IntestineLumen - _03_6__IntestineLumen____Enterocytes__Diffusion__Coefficient * mEnterocytes / Enterocytes
   GO:0015893, NCIT:C82333
35. 03.7. IntestineLumen -> IntestineVascular (Diffusion): mIntestineLumen <=> mIntestineVascular
   rate = _03_7__IntestineLumen____IntestineVascular__Diffusion__Coefficient * mIntestineLumen / IntestineLumen - _03_7__IntestineLumen____IntestineVascular__Diffusion__Coefficient * mIntestineVascular / IntestineVascular
   GO:0015893, NCIT:C82333

Rules and equations
- QMuscle = ModelValue_2 * 0.191
- QRemainder = ModelValue_2 * 0.201
- mgIntestineLumen = 129.16 * mIntestineLumen / IntestineLumen * Compartment_0 / 1000000
- mgStomachLumen = 129.16 * mStomachLumen / StomachLumen * Compartment_18 / 1000000
- QLiverArtery = ModelValue_2 * 0.046
- QStomach = ModelValue_2 * 0.011
- QPortalVein = ModelValue_2 * 0.064
- QIntestineVascular = ModelValue_2 * 0.106
- QPortalVeinOut = ModelValue_34 + ModelValue_35 + ModelValue_36
- QLiverOut = ModelValue_46 + ModelValue_33
- Liver = ModelValue_1 * 0.0257
- mgLiver = 129.16 * mLiver / Liver * Compartment_1 / 1000000
- KidneyPlasma = ModelValue_1 * 0.00146
- Remainder = ModelValue_1 * 0.233
- PlasmaVenous = ModelValue_1 * 0.0321
- mgVenousPlasma = 129.16 * mPlasmaVenous / PlasmaVenous * Compartment_4 / 1000000
- Heart = ModelValue_1 * 0.005
- Muscle = ModelValue_1 * 0.4
- Brain = ModelValue_1 * 0.02
- mgBrain = 129.16 * mBrain / Brain * Compartment_9 / 1000000
- mgHeart = 129.16 * mHeart / Heart * Compartment_7 / 1000000
- mgKidneyPlasma = 129.16 * mKidneyPlasma / KidneyPlasma * Compartment_2 / 1000000
- mgRemainder = 129.16 * mRemainder / Remainder * Compartment_3 / 1000000
- mArterialPlasma__kidney = mPlasmaArterial / PlasmaArterial
- Adipose = ModelValue_1 * 0.215
- mgAdipose = 129.16 * mAdipose / Adipose * Compartment_10 / 1000000
- PlasmaArterial = ModelValue_1 * 0.0107
- mgArterialPlasma = 129.16 * mPlasmaArterial / PlasmaArterial * Compartment_11 / 1000000
- Lung = ModelValue_1 * 0.0076
- mgLung = 129.16 * mLung / Lung * Compartment_12 / 1000000
- PortalVein = ModelValue_1 * 0.0028
- Stomach = ModelValue_1 * 0.0021
- mgStomach = 129.16 * mStomach / Stomach * Compartment_14 / 1000000
- Enterocytes = ModelValue_1 * 0.0012
- mgEnterocytes = 129.16 * mEnterocytes / Enterocytes * Compartment_15 / 1000000
- KidneyTissue = ModelValue_1 * 0.00146
- mgKidneyTissues = 129.16 * Compartment_16 * mKidneyTissue / KidneyTissue / 1000000
- IntestineVascular = ModelValue_1 * 0.009
- mIntestineTotal = (mEnterocytes / Enterocytes * Compartment_15 + Compartment_17 * mIntestineVascular / IntestineVascular) / (Compartment_15 + Compartment_17)
- mgIntestineVascular = 129.16 * mIntestineVascular / IntestineVascular * Compartment_17 / 1000000
- RBC = ModelValue_1 * 0.0314
- mgRBC = 129.16 * mRBC / RBC * Compartment_19 / 1000000
- KidneyTubular = ModelValue_1 * 0.00146
- mKidneyTotal = (Compartment_2 * mKidneyPlasma / KidneyPlasma + Compartment_16 * mKidneyTissue / KidneyTissue + Compartment_20 * mKidneyTubular / KidneyTubular) / (Compartment_2 + Compartment_16 + Compartment_20)
- mgKidneyTubular = 129.16 * Compartment_20 * mKidneyTubular / KidneyTubular / 1000000
- QAdipose = ModelValue_2 * 0.052
- QBrain = ModelValue_2 * 0.114
- QHeart = ModelValue_2 * 0.04
- QKidney = ModelValue_2 * 0.175
- mgMuscle = 129.16 * mMuscle / Muscle * Compartment_8 / 1000000
- mgPortalVein = 129.16 * mPortalVein / PortalVein * Compartment_13 / 1000000
- mgUrineSum = 129.16 * mUrineExternal / Urine * Compartment_5 / 1000000
- mgFeces = 129.16 * mFeces / Feces * Compartment_6 / 1000000
- _13_4__KidneyPlasma____KidneyTissue = ModelValue_56 * 87339
- _13_5__KidneyTissue____KidneyTubular = ModelValue_56 * 3000
- mgKidneyTotal = mgKidneyTubular + mgKidneyPlasma + mgKidneyTissues
- mgIntestineTotal = mgIntestineVascular + mgEnterocytes
- IntestineSurffaceCoefficient = 70 / 0.032
- _03_2__IntestineLumen____Enterocytes__PMAT_OCT3__Vf = ModelValue_55 * ModelValue_61 * 1271
- _03_3__Enterocytes____IntestineVascular__OCT1__Vmax = ModelValue_55 * ModelValue_61 * 495
- _03_4__IntestineLumen____IntestineVascular__Saturable = ModelValue_55 * ModelValue_61 * 19.2
- _03_6__IntestineLumen____Enterocytes__Diffusion__Coefficient = ModelValue_55 * ModelValue_61 * 0.14
- _03_7__IntestineLumen____IntestineVascular__Diffusion__Coefficient = ModelValue_55 * ModelValue_61 * 0.26

Functions
- Henri_Michaelis_Menten__irreversible(substrate, Km, V) = V * substrate / (Km + substrate)
- Flow_from_organ(Q, S, Ktp) = Q * S / Ktp
- Flow(Q, S) = Q * S
- Glomerular(S, Flow) = S * Flow

Parameters
Metformin_Dose_in_Lumen_in_mg (Metformin Dose in Lumen in mg) = 389.92 mg; Body_Weight (Body Weight) = 70000 ml; Cardiac_Output (Cardiac Output) = 312000 ml/h; Ktp_Liver = 5.5; Ktp_Brain = 0.8; Ktp_Adipose = 0.73; Ktp_Heart = 2.5; Ktp_Kidney = 4.5; Ktp_Muscle = 4.1; Ktp_Remainder = 0.8; Ktp_Lung = 3; Ktp_Stomach = 3.2
Ktp_IntestineVascular = 4.6; Qgfr = 5600; Intestine_Coefficient (Intestine Coefficient) = 0.7; Kidney_Coefficient (Kidney Coefficient) = 320; Compartment_10 (Initial for Adipose) = 15050; Compartment_9 (Initial for Brain) = 1400; Compartment_15 (Initial for Enterocytes) = 84; Compartment_6 (Initial for Feces) = 1000; Compartment_7 (Initial for Heart) = 350; Compartment_0 (Initial for IntestineLumen) = 500; Compartment_17 (Initial for IntestineVascular) = 630; Compartment_2 (Initial for KidneyPlasma) = 102.2
Compartment_16 (Initial for KidneyTissue) = 102.2; Compartment_20 (Initial for KidneyTubular) = 102.2; Compartment_1 (Initial for Liver) = 1799; Compartment_12 (Initial for Lung) = 532; Compartment_8 (Initial for Muscle) = 28000; Compartment_11 (Initial for PlasmaArterial) = 749; Compartment_4 (Initial for PlasmaVenous) = 2247; Compartment_13 (Initial for PortalVein) = 196; Compartment_19 (Initial for RBC) = 2198; Compartment_3 (Initial for Remainder) = 16310; Compartment_18 (Initial for StomachLumen) = 350; Compartment_14 (Initial for Stomach) = 147
Compartment_5 (Initial for Urine) = 1000; ModelValue_1 (Initial for Body Weight) = 70000; ModelValue_2 (Initial for Cardiac Output) = 312000; ModelValue_55 (Initial for Intestine Coefficient) = 0.7; ModelValue_61 (Initial for IntestineSurffaceCoefficient) = 2187.5; ModelValue_56 (Initial for Kidney Coefficient) = 320; ModelValue_0 (Initial for Metformin Dose in Lumen in mg) = 389.92; ModelValue_36 (Initial for QIntestineVascular) = 33072; ModelValue_33 (Initial for QLiverArtery) = 14352; ModelValue_46 (Initial for QPortalVeinOut) = 56472; ModelValue_35 (Initial for QPortalVein) = 19968; ModelValue_34 (Initial for QStomach) = 3432

Initial assignments
- Compartment_10 = Adipose
- Compartment_9 = Brain
- Compartment_15 = Enterocytes
- Compartment_6 = Feces
- Compartment_7 = Heart
- Compartment_0 = IntestineLumen
- Compartment_17 = IntestineVascular
- Compartment_2 = KidneyPlasma
- Compartment_16 = KidneyTissue
- Compartment_20 = KidneyTubular
- Compartment_1 = Liver
- Compartment_12 = Lung
- Compartment_8 = Muscle
- Compartment_11 = PlasmaArterial
- Compartment_4 = PlasmaVenous
- Compartment_13 = PortalVein
- Compartment_19 = RBC
- Compartment_3 = Remainder
- Compartment_18 = StomachLumen
- Compartment_14 = Stomach
- Compartment_5 = Urine
- ModelValue_1 = Body_Weight
- ModelValue_2 = Cardiac_Output
- ModelValue_55 = Intestine_Coefficient
- ModelValue_61 = IntestineSurffaceCoefficient
- ModelValue_56 = Kidney_Coefficient
- ModelValue_0 = Metformin_Dose_in_Lumen_in_mg
- ModelValue_36 = QIntestineVascular
- ModelValue_33 = QLiverArtery
- ModelValue_46 = QPortalVeinOut
- ModelValue_35 = QPortalVein
- ModelValue_34 = QStomach

Events
- Dose 0.001h: when time > 0.001, set mStomachLumen = (1000000 * ModelValue_0 / (129.16 * Compartment_18) + mStomachLumen / StomachLumen) * StomachLumen